Possible Homo sapiens genes, matched automatically to the figure's text: MYD88, TRAF6, TLR4

Caption: Model for Brucella Omp25 modulation of tumor necrosis factor (TNF)-α suppression in porcine and murine macrophages. Brucella Omp25 inhibits LPS-induced TNF-α at the transcriptional levels via miR-146a (in both porcine and murine macrophages), or miR-351-5p (in murine macrophages) by targeting TRAF6 or IRAK1 to inhibit the activation of NF-κB signaling pathway. At the posttranscriptional levels, Brucella Omp25 inhibits LPS-induced TNF-α via upregulating miR-181a and miR-301a-3p (in both porcine and murine macrophages), or miR-130a-3p (in porcine macrophages), or miR-351-5p (in murine macrophages).
Paper: Brucella Downregulates Tumor Necrosis Factor-α to Promote Intracellular Survival via Omp25 Regulation of Different MicroRNAs in Porcine and Murine Macrophages. Xiaomao Luo, et al. Front Immunol. 2017;8:2013. PMC5776175, Figure 9
Pathway figure: Model for Brucella Omp25 modulation of tumor necrosis factor (TNF)A suppression in porcine and murine macrophages
